CPR4 (SGD:S000000665)
Organism: Saccharomyces cerevisiae S288C
Type: Gene Ontology causal activity model

Annotated activities:
- CPR4 has no recorded biological process [no data found: GO_REF:0000015]
- CPR4 has peptidyl-prolyl cis-trans isomerase activity [sequence similarity: PMID 9371805]
Other statements:
- CPR4 (located in fungal-type vacuole) [high throughput direct assay: PMID 26928762]